Characterization of the Antibacterial Activity of Quinone-Based Compounds Originating from the Alnumycin Biosynthetic Gene Cluster of a Streptomyces Isolate
Characterization of the Antibacterial Activity of Quinone-Based Compounds Originating from the Alnumycin Biosynthetic Gene Cluster of a Streptomyces Isolate. Leonie Sagurna, et al. Antibiotics (Basel). 2023 Jul;12(7):1116. PMC10376017, F1

Compounds related to alnumycin. (a) Benzoisochromanequinones structurally related to alnumycin. (b) Alnumycin derivatives and biosynthetic intermediates. (c) Predicted shunt products of alnumycin biosynthetic pathway.
